Causal activity model. Organism: Homo sapiens.

1. C-type glycerophospholipase activity, enabled by PLCG1 [PMID 20510673]
Other statements:
- PLCG1 (located in plasma membrane) [PMID 20510673]

Gene products: PLCG1

Model: PLCG1 (HGNC:9065)